G6PC1 (Homo sapiens): relations recorded in Recon X
These relations were computed from reaction records, so a cited paper may support only one of the underlying steps.

G6PC1 catalyses a step that follows the step catalysed by G6PC2 [PMID 8211187, 8384451, 8407995, 9497333, 10078553, 11297555 and 5 more]; G6PC3 [PMID 8211187, 8384451, 8407995, 9497333, 10078553, 11297555 and 5 more]; H6PD [PMID 2156506, 8211187, 8407995, 9497333, 10078553, 10349511 and 6 more]; MOGS [PMID 8384451, 11946414].
G6PC1 catalyses a step that precedes the step catalysed by G6PC2 [PMID 8211187, 8384451, 8407995, 9497333, 10078553, 11297555 and 5 more]; G6PC3 [PMID 8211187, 8384451, 8407995, 9497333, 10078553, 11297555 and 5 more]; H6PD [PMID 2156506, 8211187, 8384451, 10349511, 11946414, 12831846 and 1 more].
G6PC1 controls consumption of D-glucopyranose [PMID 8384451, 11946414]; D-glucopyranose 6-phosphate(2-) [PMID 8211187, 8407995, 9497333, 10078553, 11297555, 12370122 and 3 more]; Diphosphate; carbamoyl phosphate(2-) [PMID 8384451, 11946414].
G6PC1 controls production of D-glucopyranose [PMID 8211187, 8407995, 9497333, 10078553, 11297555, 12370122 and 3 more]; D-glucopyranose 6-phosphate(2-) [PMID 8384451, 11946414]; ammonium [PMID 8384451, 11946414]; hydrogenphosphate; proton.